Pathway figure: Representation of ATF6 acting on the TGFB–Smad pathway for induction of fibrosis genes
Paper: The ER Unfolded Protein Response Effector, ATF6, Reduces Cardiac Fibrosis and Decreases Activation of Cardiac Fibroblasts. Winston T. Stauffer, et al. Int J Mol Sci. 2020 Feb;21(4):1373. PMC7073073, F8
Candidate Homo sapiens genes, from OCR of the figure and alias matching: PMEPA1, SMAD2, SMURF1, SMAD4, SMURF2, COL1A1, ATF6, TGFBR1
Candidate Mus musculus genes, from OCR of the figure and alias matching: Pmepa1, Smad2, Smurf1, Smad4, Smurf2, Col1a1, Atf6, Tgfbr1

Caption: Representation of ATF6 acting on the TGFβ–Smad pathway for induction of fibrosis genes. TGFβ is a ligand for TGFβ receptor II, which upon binding forms a receptor complex with TGFβ receptor I, activating their kinase function. The TGFβ receptor complex phosphorylates receptor-Smads 2 and 3, which then complex with co-Smad 4 and move to the nucleus where they activate fibrosis genes (black arrows). These data suggest ATF6 activity inhibits the phosphorylation of the receptor-Smads at or before the level of the TGFβ chemical inhibitor SB431542 (red “T” arrows).
